A KEGG ortholog group

[Functional classification]
  KEGG Orthology (KO) > Brite Hierarchies > Protein families: metabolism > Peptidases and inhibitors
  KEGG Orthology (KO) > Brite Hierarchies > Protein families: signaling and cellular processes > Bacterial toxins
  Enzymes > 3. Hydrolases > 3.4  Acting on peptide bonds (peptidases) > 3.4.24  Metalloendopeptidases > 3.4.24.3  this ortholog
  Peptidases and inhibitors > Metallo peptidases > Family M9
  Bacterial toxins > Toxins that damage the extracellular matrix > Hyaluronidases/Collagenases

Name of this ortholog: microbial collagenase
KEGG ortholog K01387
Symbol: colA
EC: 3.4.24.3

[References]
  Ohtani K et al. Collagenase gene (colA) is located in the 3'-flanking region of the perfringolysin O (pfoA) locus in Clostridium perfringens. FEMS Microbiol Lett 146:155-9 (1997) PMID:9053381
  Eckhard U et al. Biochemical characterization of the catalytic domains of three different Clostridial collagenases. Biol Chem 390:11-8 (2009) doi:10.1515/BC.2009.004
